MNXR180438: myo-Inositol Synthesis

Reaction: myo-inositol + phosphate = D-glucose 6-phosphate + H2O
Mass and charge balanced.
EC numbers: 3.1.3.25 (inositol-phosphate phosphatase); 5.5.1.4 (inositol-3-phosphate synthase)

The same reaction in each source database:
- ModelSEED rxn33927 (myo-Inositol Synthesis; JM_Cre_226): H2O + D-glucose-6-phosphate = Phosphate + L-Inositol
